Organism: Nitrosopumilus maritimus (strain SCM1)

Member: 3-phosphoshikimate 1-carboxyvinyltransferase, gene aroA (Nmar_0548), UniProt A9A231, EC 2.5.1.19
  3-phosphoshikimate + phosphoenolpyruvate => 5-O-(1-carboxyvinyl)-3-phosphoshikimate + phosphate [RHEA:21256]
  Location: Cytoplasm
  Function: Catalyzes the transfer of the enolpyruvyl moiety of phosphoenolpyruvate (PEP) to the 5-hydroxyl of shikimate-3-phosphate (S3P) to produce enolpyruvyl shikimate-3-phosphate and inorganic phosphate.
  Evidence for the pathway: by sequence model

Sub-pathway: chorismate from D-erythrose 4-phosphate and phosphoenolpyruvate
Step 4 of 7: Shikimate dehydrogenase (NADP(+)), gene aroE (Nmar_0550), UniProt A9A233, EC 1.1.1.25
  shikimate + NADP(+) = 3-dehydroshikimate + NADPH + H(+) [RHEA:17737]
  Evidence for the pathway: by sequence model

Pathway: chorismate biosynthesis (metabolic intermediate biosynthesis) in Nitrosopumilus maritimus (strain SCM1).
